probable N-acetyltransferase (PA0478)

Organism: Pseudomonas aeruginosa PAO1
Location: Cytoplasmic
Specific function: N-acetyltransferase activity